MNXR119282: reaction in the MetaNetX namespace

Reaction: heptadecane + CO2 + an oxidized flavin + H2O = octadecanal + a reduced flavin + O2
Not balanced or not checked.
Compounds:
- heptadecane (MNXM1093198; chebi:16148), C17H36, charge 0, SMILES CCCCCCCCCCCCCCCCC
- CO2 (MNXM13; chebi:16526), CO2, charge 0, SMILES O=C=O
- an oxidized flavin (MNXM729100; chebi:60531), C12H8N4O2*, charge -1, SMILES [*]N1C2=CC(C)=C(C)C=C2N=C2C(=O)[N-]C(=O)N=C21
- H2O (WATER; mnx:WATER), H2O, charge 0, SMILES [H]O[H]
- octadecanal (MNXM2269; chebi:17034), C18H36O, charge 0, SMILES CCCCCCCCCCCCCCCCCC=O
- a reduced flavin (MNXM728238; chebi:62787), C12H11N4O2*, charge 0, SMILES [*]N1C2=CC(C)=C(C)C=C2NC2=C1NC(=O)NC2=O
- O2 (MNXM735438; chebi:15379), O2, charge 0, SMILES O=O
EC numbers: 4.1.99

The same reaction in each source database:
- MetaCyc RXN-15324: octadecanal + a reduced [NADPH-hemoprotein reductase] + dioxygen => heptadecane + an oxidized [NADPH-hemoprotein reductase] + CO2 + H2O
